P53-ARF-MDM2/4 pathway (adapted from the p53 website) []
The p53 Pathway in Glioblastoma. Ying Zhang, et al. Cancers (Basel). 2018 Sep;10(9):297. PMC6162501, Figure 2

The p53-ARF-MDM2/4 pathway (adapted from the p53 website) []. In response to hyperproliferative stress and/or DNA damage, pathway mediators, such as ARF, are activated. MDM2 and MDM4 mark p53 for degradation, and are subsequently degraded when upstream mediators are activated. This releases p53 from degradation, and leads to increased cell cycle arrest, apoptosis, DNA Repair, and cellular senescence.

Possible Homo sapiens genes, matched automatically to the figure's text: KRAS, E2F1, MDM2, TP53, MDM4, BAX, FAS, CDKN1A, GADD45A, XPC, ERCC5, PML, BTG2
